Enzyme: dextran 1,6-alpha-isomaltotriosidase
EC 3.2.1.95
Class: Hydrolases > Glycosylases > Glycosidases, i.e. enzymes that hydrolyse O- and S-glycosyl compounds
Systematic name: 6-alpha-D-glucan isomaltotriohydrolase
Also called: exo-isomaltotriohydrolase; 1,6-alpha-D-glucan isomaltotriohydrolase

## Reaction
Hydrolysis of (1->6)-alpha-D-glucosidic linkages in dextrans, to remove successive isomaltotriose units from the non-reducing ends of the chains

## History
EC 3.2.1.95 created 1978

## References
Sugiura M et al. Studies on dextranase. II. New exo-dextranase from Brevibacterium fuscum var. Dextranlyticum. Biochim Biophys Acta 350:61-70 (1974) PMID:4210084
